# Sulfotrihexosyl ceramide

SwissLipids class SLM:000782301.
Parent class: Sulfoglycosphingolipid
ChEBI: CHEBI:167097
Lipid structures in the class: 1